L-Argininosuccinate (cpd02152) in ModelSEED biochemistry

formula C10H17N4O6, charge -1, mass 289.0; SMILES [NH2+]=C(NCCC[C@H]([NH3+])C(=O)[O-])NC(CC(=O)[O-])C(=O)[O-]; InChIKey KDZOASGQNOPSCU-ZBHICJROSA-M

Synonyms: 2-(N(omega)-L-arginino)succinate; 2-(Nomega-L-Arginino)succinate; 2-{[{[(4S)-4-ammonio-4-carboxylatobutyl]amino}(iminio)methyl]amino}succinate; 2-{[{[(4S)-4-azaniumyl-4-carboxylatobutyl]amino}(iminiumyl)methyl]amino}butanedioate; N-(L-arginino)-succinate; L-Argininosuccinic acid; L-Arginosuccinic acid; L-arginino-succinate

KEGG C03406; MetaCyc L-ARGININO-SUCCINATE; ChEBI 57472; BiGG argsuc

Formed in:
- ATP + L-Aspartate + Citrulline <=> PPi + AMP + H+ + L-Argininosuccinate (rxn01434, EC 6.3.4.5)
Consumed in:
- L-Argininosuccinate <=> L-Arginine + Fumarate (rxn00802, EC 4.3.2.1)